Compound: N-Acetyl-D-galactosamino-1,5-lactone
KEGG compound C22489

Properties
- Formula: C8H13NO6
- Exact mass: 219.0743
- Mol weight: 219.19

Reactions
- N-Acetyl-D-galactosamine + Oxygen <=> N-Acetyl-D-galactosamino-1,5-lactone + Hydrogen peroxide (R12976, EC 1.1.3.29)
- N-Acetyl-D-galactosamino-1,5-lactone + H2O <=> N-acetyl-D-galactosaminate (R12977, EC 1.1.3.29)

Cross-references
- CAS: 10366-76-4
- PubChem: 497619848
